Reaction: L-Kynurenine + 4-Methylthio-2-oxobutanoate <-> Unknown + 4-(2-Aminophenyl)-2,4-dioxobutanoate (SABIO-RK)
MetaNetX Reaction: MNXR132493

Homo sapiens: kynurenine---oxoglutarate transaminase (EC 2.6.1.7), AADAT (Q8N5Z0). Source: Substrate specificity and structure of human aminoadipate aminotransferase/kynurenine aminotransferase II (PMID 18620547).
  - L-Kynurenine + 4-Methylthio-2-oxobutanoate => 4-(2-Aminophenyl)-2,4-dioxobutanoate + Unknown; cofactor Pyridoxal phosphate; rate law Michaelis-Menten; recombinant; pH 7.4, 37 °C; kcat 4.27 ± 0.5317 s^-1, Km(4-Methylthio-2-oxobutanoate) 0.0024 ± 0.0007 M, concentration(Pyridoxal phosphate) 4e-05 M, kcat/Km(4-Methylthio-2-oxobutanoate) 1753 M^-1 s^-1, concentration(4-Methylthio-2-oxobutanoate) 0.00047 to 0.06 M, concentration(unknown compound) 0.04 mg/ml, concentration(L-Kynurenine) 0.01 M